MAN2A1: pathway-derived functional interactions
Reactome functional interaction network. Organism: Homo sapiens.

MAN2A1 is functionally linked, without direction, to [same reaction] MGAT1, MGAT2.